MNXR180984: quinate dehydrogenase (quinone)

Reaction: ubiquinol-9 + 3-dehydroquinate = ubiquinone-9 + L-quinate
Mass and charge balanced.
Compounds:
- ubiquinol-9 (MNXM1094084; chebi:84424), C54H84O4, charge 0, SMILES COC1=C(O)C(C)=C(C/C=C(\C)CC/C=C(\C)CC/C=C(\C)CC/C=C(\C)CC/C=C(\C)CC/C=C(\C)CC/C=C(\C)CC/C=C(\C)CCC=C(C)C)C(O)=C1OC
- 3-dehydroquinate (MNXM736874; chebi:32364), C7H9O6, charge -1, SMILES O=C1C[C@@](O)(C(=O)[O-])C[C@@H](O)[C@@H]1O
- ubiquinone-9 (MNXM1363635; chebi:18160), C54H82O4, charge 0, SMILES COC1=C(OC)C(=O)C(C/C=C(\C)CC/C=C(\C)CC/C=C(\C)CC/C=C(\C)CC/C=C(\C)CC/C=C(\C)CC/C=C(\C)CC/C=C(\C)CCC=C(C)C)=C(C)C1=O
- L-quinate (MNXM736788; chebi:29751), C7H11O6, charge -1, SMILES O=C([O-])[C@]1(O)C[C@@H](O)[C@@H](O)[C@H](O)C1
EC numbers: 1.1.5.8 (quinate/shikimate dehydrogenase (quinone))

The same reaction in each source database:
- ModelSEED rxn35597 (quinate dehydrogenase (quinone); 1.1.99.25-RXN.c.metaexp.CPD-9957_UBIQUINONE-9; NAD(P)+-independent quinate dehydrogenase; quinate:pyrroloquinoline-quinone 5-oxidoreductase; quinate:quinol 3-oxidoreductase): Quinate + Ubiquinone-9 = 5-Dehydroquinate + ubiquinol(9)
- ModelSEED rxn35604 (quinate dehydrogenase (quinone); 1.1.99.25-RXN.e.metaexp.CPD-9957_UBIQUINONE-9; NAD(P)+-independent quinate dehydrogenase; quinate:pyrroloquinoline-quinone 5-oxidoreductase; quinate:quinol 3-oxidoreductase): Quinate + Ubiquinone-9 = 5-Dehydroquinate + ubiquinol(9)
